Fatty acid oxidation: reactions of human microbiome metabolites

Source: MiMeDB, the Microbial Metabolites Database

Reactions (main precursor => main product)
3-Oxodecanoyl-CoA => Acetyl-CoA; enzyme: acetyl-CoA acyltransferase 1; type: acetyl coenzyme a c-acetyltransferase (octanoyl coenzyme a), peroxisomal; found in 1 microbe; source KEGG; VMH
3-Oxododecanoyl-CoA => Acetyl-CoA; enzyme: acetyl-CoA acyltransferase 1; type: acetyl coenzyme a c-acyltransferase (decanoyl coenzyme a), peroxisomal; found in 1 microbe; source VMH
3-Oxotetradecanoyl-CoA => Acetyl-CoA; enzyme: acetyl-CoA acyltransferase 1; type: acetyl coenzyme a c-acetyltransferase (dodecanoyl), peroxisomal; found in 1 microbe; source KEGG; VMH
3-Oxohexadecanoyl-CoA => Acetyl-CoA; enzyme: acetyl-CoA acyltransferase 1; type: acetyl coenzyme a acyltransferase (tetradecanoyl coenzyme a), peroxisomal; found in 1 microbe; source KEGG; VMH
3-Oxooctadecanoyl-CoA => Acetyl-CoA; enzyme: acetyl-CoA acyltransferase 1; type: acetyl coenzyme a acyltransferase (hexadecanoyl coenzyme a), peroxisomal; found in 1 microbe; source VMH
3-oxohexacosanoyl-CoA => Acetyl-CoA; enzyme: acetyl-CoA acyltransferase 1; type: acetyl coenzyme a acyltransferase (tetracosanoyl coenzyme a), peroxisomal; found in 1 microbe; source VMH
Acetyl-CoA => ADP; enzyme: acetyl-CoA carboxylase beta; type: acetyl coenzyme a carboxylase, beta isoform; found in 1 microbe; source VMH
Oxygen => Hydrogen peroxide; enzyme: acyl-CoA oxidase 1, palmitoyl; type: acyl coenzyme a oxidase (hexadecanoyl coenzyme a), peroxisomal; source VMH
Adrenyl coenzyme A => Ocosatetraenoylcarnitine; enzyme: carnitine palmitoyltransferase 1A (liver); type: carnitine o-palmitoyltransferase; source VMH
Ocosatetraenoylcarnitine => Adrenyl coenzyme A; enzyme: carnitine palmitoyltransferase 2; type: carnitine transferase; source VMH
Water => Hydrogen Ion; enzyme: aldehyde dehydrogenase 3 family, member A2; type: aldehyde dehydrogenase (pristanal, nad); source VMH
Eicosanoyl-CoA => Eicosanoylcarnitine; enzyme: carnitine palmitoyltransferase 1A (liver); type: carnitine transferase; source VMH
Eicosanoylcarnitine => Eicosanoyl-CoA; enzyme: carnitine palmitoyltransferase 2; type: carnitine transferase; source VMH